Organism: Homo sapiens

Regulation collected from pathway and interaction resources:
1. Signalling regulators without a cited paper, each activates [this gene product]: CCK [Wang]
2. VDR (Vitamin D3 receptor) induces transcription of [this gene product] [KEGG, TRRUST, DoRothEA confidence A; PMID 1317496]
3. Transcription factors without a cited paper, each represses transcription of [this gene product]: REST [ENCODE-proximal, TFactS]
4. Binding partners, no direction known: ESR1 [KEGG]; IKBKG [InnateDB, IntAct, Lit-BM-17; PMID 20098747]; RANBP9 [HPRD, Lit-BM-17; PMID 12684061]; TRPV6 [HPRD, SPIKE; PMID 16763551]

Intercellular roles and location: intracellular

Target: CALB1
Identifier: P05937
Protein name: Calbindin